ADAT3: pathway-derived functional interactions
Reactome functional interaction network. Organism: Homo sapiens.

- ADAT3 is functionally linked, without direction, to [same complex] ADAT2.